Tocopherol (vit E)
KEGG drug group DG00129

[Members]
  D02332  Tocopherol (JP19)
  D01406  Tocopherol calcium succinate (JP19)
  D01530  Tocopherol nicotinate (JP19)  <JP>
  D01735  Tocopherol acetate (JP19)  <JP>
  D08612  Tocopherol succinate

[Comment]
  ATC code: A11HA03
